Pathway figure: Multiple estrogen-regulated steps in the metabolisms of prostaglandin J2 and retinoic acid are implicated in estrogen-dependent growth of human uterine fibroids
Paper: DNA microarray data integration by ortholog gene analysis reveals potential molecular mechanisms of estrogen-dependent growth of human uterine fibroids. Tao Wei, et al. BMC Womens Health. 2007;7:5-5. PMC1852551, F4
Candidate Homo sapiens genes, from OCR of the figure and alias matching: ANXA1, MT-CO1, MT-CO2, CRABP2, ALDH1A1, ALDH1A2, NR4A1

Caption: Multiple estrogen-regulated steps in the metabolisms of prostaglandin J2 and retinoic acid are implicated in estrogen-dependent growth of human uterine fibroids. Prostaglandin synthesis pathway was taken from the KEGG pathway database and simplified. Retinoic acid metabolic pathway was compiled based on previous work [51], [29]and [55]. E2 stands for 17 β-estradiol, PGH2 for prostaglandin H2, PGD2 for prostaglandin D2, PGJ2 for prostaglandin J2, RA for retinoic acid, RAR for RA receptor, RXR for retinoid × receptor, PPAR for peroxisome proliferator-activated receptor. Five human and rat ortholog and estrogen-regulated genes (NR4A1, ANXA1, L-PGDS, ALDH1A1 and CRABP2) are in bold font. NR4A1 is nuclear receptor subfamily 4, group A, member 1, which is also called NGFI-B (neuronal growth factor-induced clone B) in rat, Nur77 in mouse and TR3 in human. Its roles in cell proliferation and apoptosis summarized in the figure were largely taken from Cao et al [36] and references therein. ANXA1 stands for annexin A1, L-PGDS for lipocalin-type prostaglandin D2 synthase, ALDH1A1 and ALDH1A2 for aldehyde dehydrogenase 1 family, member A1 and member A2 respectively, CRABP2 for cellular retinoic acid binding protein 2, COX1 and COX2 for cyclooxygenase 1 and 2, eRolDH for epithelial retinal dehydrogenase [63].
